Candidate Homo sapiens genes, from OCR of the figure and alias matching: GLO1, H1-0, H1-1, H1-2, H1-3, H1-4, H1-5, H1-6, H1-7, H1-8, H1-10, H2AB1, H2AJ, H2AZ2, H2AX, MACROH2A1, MACROH2A2, H2AZ1, H2AC1, H2AC6, H2AC7, H2AC12, H2AC14, H2AC21, H2AC20, H2AC25, H2BC1, H2BC3, H2BC5, H2BC9, H2BC11, H2BC12, H2BC13, H2BC14, H2BC15, H2BC17, H2BC18, H2BC19P, H2BC20P, H2BC21, H2BC26, H2BC12L, H2BW2, H2BW1, H3-4, H3-5, H4C7, SLC2A1, SLC16A1, MCAT, MCPH1, LDHA, LDHB, LDHC, HAGH, ATP8A2, AARS1

Caption: The lactate metabolism pathway and the regulatory mechanisms of lactylation are illustrated as shown. Lactylation modification targets include both histones and non-histones, and it is accomplished through two pathways: enzyme-catalyzed and non-enzyme-catalyzed reactions. The first pathway: l-lactate which is transported into the cell through MCT or synthesized from pyruvate is the primary substrate for enzyme-catalyzed lactylation. The catalytic process of lactylation by the writer requires the synthesis of lactyl-CoA, while AARS1 uses lactyl-AMP as an intermediate. The balance of lactylation modification is ultimately regulated by erasers and readers, with the former removing lactylation marks and the latter influencing the addition of lactyl groups. The second pathway: non-enzyme-catalyzed lactylation refers to the spontaneous interaction between lactoylglutathione and lysine residues, mainly regulated by GLO1 and GLO2. The substrate, lactoylglutathione, is derived from a specific metabolic pathway from glycolysis
Paper: The role of protein lactylation in brain health and disease: current advances and future directions. Mingrui Han, et al. Cell Death Discov. 2025;11(NA). PMC12043837, F1
Pathway figure: Lactate synthesis and regulatory mechanisms of lactylation
